MNXR130841: papain

Reaction: QQ-3-nitrotyrosine-D + 2-Aminobenzoyl-FP = 2-Aminobenzoyl-FPQQ-3-nitrotyrosine-D + H2O
Not balanced or not checked.
Compounds:
- QQ-3-nitrotyrosine-D (MNXM163890; sabiorkM:27041)
- 2-Aminobenzoyl-FP (MNXM165717; sabiorkM:27066)
- 2-Aminobenzoyl-FPQQ-3-nitrotyrosine-D (MNXM165718; sabiorkM:27067)
- H2O (WATER; mnx:WATER), H2O, charge 0, SMILES [H]O[H]
EC numbers: 3.4.22.2 (papain)

The same reaction in each source database:
- SABIO-RK 11840: H2O + 2-Aminobenzoyl-FPQQ-3-nitrotyrosine-D = QQ-3-nitrotyrosine-D + 2-Aminobenzoyl-FP
